Curated chemical-gene interactions, Comparative Toxicogenomics Database (part 4 of 8)
Organism: Homo sapiens

- [the compound co-treated with Calcitriol] results in decreased expression of EXOSC8 mRNA (PMID 21592394)
- [the compound co-treated with Calcitriol] results in decreased expression of EXOSC9 mRNA (PMID 21592394)
- [the compound co-treated with Calcitriol] results in decreased expression of EZH2 mRNA (PMID 21592394)
- [the compound co-treated with Calcitriol] results in increased expression of F5 mRNA (PMID 21592394)
- [alpha-Linolenic Acid co-treated with the compound] results in decreased expression of FADS1 mRNA (PMID 19576517)
- [[alpha-Linolenic Acid co-treated with the compound] results in decreased expression of FADS1 mRNA] which affects the abundance of Fatty Acids, Unsaturated (PMID 19576517)
- [the compound co-treated with Calcitriol] results in increased expression of FADS1 mRNA (PMID 21592394)
- [Linoleic Acid co-treated with the compound] results in increased expression of FADS2 mRNA (PMID 21457203)
- [the compound co-treated with Calcitriol] results in increased expression of FAM110C mRNA (PMID 21592394)
- [the compound co-treated with Calcitriol] results in decreased expression of FAM111B mRNA (PMID 21592394)
- [the compound co-treated with Calcitriol] results in increased expression of FAM131B mRNA (PMID 21592394)
- [the compound co-treated with Calcitriol] results in decreased expression of FAM156A mRNA (PMID 21592394)
- [the compound co-treated with Calcitriol] results in decreased expression of FAM216A mRNA (PMID 21592394)
- [the compound co-treated with Calcitriol] results in decreased expression of FAM72D mRNA (PMID 21592394)
- [the compound co-treated with Calcitriol] results in decreased expression of FAM81A mRNA (PMID 21592394)
- [the compound co-treated with Calcitriol] results in decreased expression of FAM83D mRNA (PMID 21592394)
- [the compound co-treated with Calcitriol] results in increased expression of FAM83E mRNA (PMID 21592394)
- [the compound co-treated with Calcitriol] results in decreased expression of FANCA mRNA (PMID 21592394)
- [the compound co-treated with Calcitriol] results in decreased expression of FANCB mRNA (PMID 21592394)
- [the compound co-treated with Calcitriol] results in decreased expression of FANCC mRNA (PMID 21592394)
- [the compound co-treated with Calcitriol] results in decreased expression of FANCD2 mRNA (PMID 21592394)
- [the compound co-treated with Calcitriol] results in decreased expression of FANCE mRNA (PMID 21592394)
- [the compound co-treated with Calcitriol] results in decreased expression of FANCG mRNA (PMID 21592394)
- [the compound co-treated with Calcitriol] results in decreased expression of FANCI mRNA (PMID 21592394)
- [the compound co-treated with Calcitriol] results in increased expression of FAR2 mRNA (PMID 21592394)
- [Tetradecanoylphorbol Acetate co-treated with Ionomycin co-treated with the compound] results in increased expression of FASLG mRNA (PMID 20529085)
- [Tetradecanoylphorbol Acetate co-treated with Ionomycin co-treated with the compound] results in increased expression of FASLG protein (PMID 20529085)
- [the compound co-treated with Calcitriol] results in increased expression of FBLIM1 mRNA (PMID 21592394)
- [the compound co-treated with Calcitriol] results in increased expression of FBXL9P mRNA (PMID 21592394)
- [the compound co-treated with Calcitriol] results in decreased expression of FBXO4 mRNA (PMID 21592394)
- [the compound co-treated with Calcitriol] results in decreased expression of FBXO5 mRNA (PMID 21592394)
- [the compound co-treated with Calcitriol] results in decreased expression of FEN1 mRNA (PMID 21592394)
- [the compound co-treated with Calcitriol] results in increased expression of FGD4 mRNA (PMID 21592394)
- [the compound co-treated with Calcitriol] results in increased expression of FGFR2 mRNA (PMID 21592394)
- [the compound co-treated with Calcitriol] results in decreased expression of FGL1 mRNA (PMID 21592394)
- [the compound co-treated with Calcitriol] results in increased expression of FHL2 mRNA (PMID 21592394)
- [the compound co-treated with Calcitriol] results in decreased expression of FIGNL1 mRNA (PMID 21592394)
- [the compound co-treated with Calcitriol] results in decreased expression of FIRRM mRNA (PMID 21592394)
- [the compound co-treated with Calcitriol] results in increased expression of FKBP1B mRNA (PMID 21592394)
- [the compound co-treated with Calcitriol] results in increased expression of FKBP5 mRNA (PMID 21592394)
- [FLG gene mutant form affects the susceptibility to 2,4-dihydroxybenzophenone] which results in increased secretion of the compound (PMID 30245359)
- [FLG gene mutant form affects the susceptibility to bisphenol A] which results in increased secretion of the compound (PMID 30245359)
- [FLG gene mutant form affects the susceptibility to oxybenzone] which results in increased secretion of the compound (PMID 30245359)
- [the compound co-treated with Calcitriol] results in increased expression of FMO4 mRNA (PMID 21592394)
- [the compound co-treated with Calcitriol] results in increased expression of FMO5 mRNA (PMID 21592394)
- [the compound co-treated with Calcitriol] results in increased expression of FOS mRNA (PMID 21592394)
- [the compound co-treated with Calcitriol] results in increased expression of FOXC1 mRNA (PMID 21592394)
- [the compound co-treated with Calcitriol] results in increased expression of FOXD4 mRNA (PMID 21592394)
- [the compound co-treated with Calcitriol] results in increased expression of FOXD4L3 mRNA (PMID 21592394)
- [the compound co-treated with Calcitriol] results in decreased expression of FOXM1 mRNA (PMID 21592394)
- [the compound co-treated with Calcitriol] results in increased expression of FOXO4 mRNA (PMID 21592394)
- [the compound co-treated with Calcitriol] results in increased expression of FPR1 mRNA (PMID 21592394)
- [the compound co-treated with Calcitriol] results in increased expression of FREM1 mRNA (PMID 21592394)
- [the compound co-treated with Calcitriol] results in decreased expression of FRMPD2 mRNA (PMID 21592394)
- [FSHB protein co-treated with testosterone enanthate] results in increased abundance of the compound (PMID 8263139)
- [FSHB protein co-treated with the compound] results in increased chemical synthesis of Cyclic AMP (PMID 18535249)
- [FSHB protein co-treated with the compound] results in increased chemical synthesis of Estradiol (PMID 18535249)
- [FSHB protein co-treated with the compound] results in increased chemical synthesis of Progesterone (PMID 18535249)
- [FSHB protein co-treated with the compound] results in increased expression of HSD3B1 mRNA (PMID 18535249)
- [FSHB protein co-treated with the compound] results in increased expression of INHA mRNA (PMID 18535249)
- [FSHB protein co-treated with the compound] results in increased expression of INHBA mRNA (PMID 18535249)
- [FSHB protein co-treated with the compound] results in increased expression of LHCGR mRNA (PMID 18535249)
- [FSHB protein co-treated with the compound] results in increased expression of PDE4B mRNA (PMID 18535249)
- [FSHB protein co-treated with the compound] results in increased expression of SGK1 mRNA (PMID 18535249)
- [FSHB protein co-treated with the compound] results in increased expression of SNAP25 mRNA (PMID 18535249)
- [FSHB protein co-treated with the compound] results in increased expression of STAR mRNA (PMID 18535249)
- FSHB protein results in increased secretion of the compound (PMID 15781295)
- N-(2-(4-bromocinnamylamino)ethyl)-5-isoquinolinesulfonamide inhibits the reaction [[FSHB protein co-treated with the compound] results in increased chemical synthesis of Estradiol] (PMID 18535249)
- N-(2-(4-bromocinnamylamino)ethyl)-5-isoquinolinesulfonamide inhibits the reaction [[FSHB protein co-treated with the compound] results in increased chemical synthesis of Progesterone] (PMID 18535249)
- [the compound co-treated with Calcitriol] results in decreased expression of FUS mRNA (PMID 21592394)
- [the compound co-treated with Calcitriol] results in increased expression of FUT3 mRNA (PMID 21592394)
- [the compound co-treated with Calcitriol] results in increased expression of FXYD3 mRNA (PMID 21592394)
- [the compound co-treated with Calcitriol] results in increased expression of FZD5 mRNA (PMID 21592394)
- [the compound co-treated with Calcitriol] results in decreased expression of G2E3 mRNA (PMID 21592394)
- [the compound co-treated with Calcitriol] results in increased expression of G6PD mRNA (PMID 21592394)
- [the compound co-treated with Calcitriol] results in increased expression of GADD45B mRNA (PMID 21592394)
- Calcitriol promotes the reaction [the compound results in increased expression of GADD45G mRNA] (PMID 21592394)
- [the compound co-treated with Calcitriol] results in increased expression of GADD45G mRNA (PMID 21592394)
- the compound promotes the reaction [Calcitriol results in increased expression of GADD45G mRNA] (PMID 21592394)
- [the compound co-treated with Calcitriol] results in decreased expression of GAL mRNA (PMID 21592394)
- [the compound co-treated with Calcitriol] results in increased expression of GALNT18 mRNA (PMID 21592394)
- [the compound co-treated with Calcitriol] results in decreased expression of GART mRNA (PMID 21592394)
- [the compound co-treated with Calcitriol] results in decreased expression of GAS2L3 mRNA (PMID 21592394)
- Flutamide inhibits the reaction [the compound inhibits the reaction [Phosphates results in decreased expression of GAS6 mRNA]] (PMID 20048160)
- Flutamide inhibits the reaction [the compound inhibits the reaction [Phosphates results in decreased expression of GAS6 protein]] (PMID 20048160)
- the compound inhibits the reaction [Phosphates results in decreased expression of GAS6 mRNA] (PMID 20048160)
- the compound inhibits the reaction [Phosphates results in decreased expression of GAS6 protein] (PMID 20048160)
- [the compound co-treated with Calcitriol] results in increased expression of GASK1B mRNA (PMID 21592394)
- [the compound co-treated with Calcitriol] results in increased expression of GBP1 mRNA (PMID 21592394)
- [the compound co-treated with Calcitriol] results in increased expression of GBP2 mRNA (PMID 21592394)
- [the compound co-treated with Calcitriol] results in increased expression of GBP3 mRNA (PMID 21592394)
- [the compound co-treated with Calcitriol] results in increased expression of GDPD3 mRNA (PMID 21592394)
- [the compound co-treated with Calcitriol] results in decreased expression of GEMIN2 mRNA (PMID 21592394)
- [the compound co-treated with Calcitriol] results in decreased expression of GEMIN4 mRNA (PMID 21592394)
- [the compound co-treated with Calcitriol] results in decreased expression of GEN1 mRNA (PMID 21592394)
- [the compound co-treated with Calcitriol] results in decreased expression of GGH mRNA (PMID 21592394)
- [the compound co-treated with Calcitriol] results in increased expression of GGTLC1 mRNA (PMID 21592394)
- [the compound co-treated with Calcitriol] results in increased expression of GGTLC2 mRNA (PMID 21592394)
- [the compound co-treated with Calcitriol] results in decreased expression of GINS1 mRNA (PMID 21592394)
- [the compound co-treated with Calcitriol] results in decreased expression of GINS2 mRNA (PMID 21592394)
- [the compound co-treated with Calcitriol] results in decreased expression of GINS3 mRNA (PMID 21592394)
- [the compound co-treated with Calcitriol] results in increased expression of GJB2 mRNA (PMID 21592394)
- [the compound co-treated with Calcitriol] results in decreased expression of GLA mRNA (PMID 21592394)
- [the compound co-treated with Calcitriol] results in increased expression of GLIPR2 mRNA (PMID 21592394)
- [the compound co-treated with Calcitriol] results in increased expression of GLUD1 mRNA (PMID 21592394)
- [the compound co-treated with Calcitriol] results in increased expression of GLUD2 mRNA (PMID 21592394)
- Calcitriol promotes the reaction [the compound results in decreased expression of GMNN mRNA] (PMID 21592394)
- [the compound co-treated with Calcitriol] results in decreased expression of GMNN mRNA (PMID 21592394)
- [the compound co-treated with Calcitriol] results in increased expression of GNMT mRNA (PMID 21592394)
- [the compound co-treated with Calcitriol] results in decreased expression of GPC6 mRNA (PMID 21592394)
- [the compound co-treated with Calcitriol] results in increased expression of GPLD1 mRNA (PMID 21592394)
- [the compound co-treated with Calcitriol] results in increased expression of GPR137B mRNA (PMID 21592394)
- [the compound co-treated with Calcitriol] results in increased expression of GPR143 mRNA (PMID 21592394)
- [the compound co-treated with Calcitriol] results in increased expression of GPR153 mRNA (PMID 21592394)
- [the compound co-treated with Calcitriol] results in decreased expression of GPR19 mRNA (PMID 21592394)
- [the compound co-treated with Calcitriol] results in increased expression of GPR37L1 mRNA (PMID 21592394)
- [the compound co-treated with Calcitriol] results in decreased expression of GPSM2 mRNA (PMID 21592394)
- [the compound co-treated with Calcitriol] results in increased expression of GPX2 mRNA (PMID 21592394)
- bicalutamide inhibits the reaction [the compound results in increased expression of GREB1 mRNA] (PMID 16496412)
- Cyproterone Acetate inhibits the reaction [the compound results in increased expression of GREB1 mRNA] (PMID 16496412)
- Flutamide inhibits the reaction [the compound results in increased expression of GREB1 mRNA] (PMID 16496412)
- nilutamide inhibits the reaction [the compound results in increased expression of GREB1 mRNA] (PMID 16496412)
- [the compound co-treated with Calcitriol] results in increased expression of GREB1 mRNA (PMID 21592394)
- [the compound co-treated with Calcitriol] results in increased expression of GRK5 mRNA (PMID 21592394)
- diphlorethohydroxycarmalol inhibits the reaction [the compound results in decreased phosphorylation of GSK3B protein] (PMID 39922549)
- Finasteride inhibits the reaction [the compound results in decreased phosphorylation of GSK3B protein] (PMID 39922549)
- [the compound co-treated with Calcitriol] results in increased expression of GSN mRNA (PMID 21592394)
- [the compound co-treated with Calcitriol] results in increased expression of GSTM1 mRNA (PMID 21592394)
- [the compound co-treated with Calcitriol] results in increased expression of GSTM2 mRNA (PMID 21592394)
- [the compound co-treated with Calcitriol] results in decreased expression of GTSE1 mRNA (PMID 21592394)
- [the compound co-treated with Calcitriol] results in decreased expression of H1-5 mRNA (PMID 21592394)
- [the compound co-treated with Calcitriol] results in decreased expression of H2AC16 mRNA (PMID 21592394)
- [the compound co-treated with Calcitriol] results in decreased expression of H2AX mRNA (PMID 21592394)
- [the compound co-treated with Calcitriol] results in decreased expression of H2BC17 mRNA (PMID 21592394)
- [the compound co-treated with Calcitriol] results in increased expression of H2BC5 mRNA (PMID 21592394)
- [the compound co-treated with Calcitriol] results in decreased expression of H3C1 mRNA (PMID 21592394)
- [the compound co-treated with Calcitriol] results in increased expression of H3C4 mRNA (PMID 21592394)
- [the compound co-treated with Calcitriol] results in decreased expression of H4C3 mRNA (PMID 21592394)
- [the compound co-treated with Calcitriol] results in increased expression of H4C8 mRNA (PMID 21592394)
- [the compound co-treated with Calcitriol] results in decreased expression of HASPIN mRNA (PMID 21592394)
- [the compound co-treated with Calcitriol] results in decreased expression of HAUS4 mRNA (PMID 21592394)
- [the compound co-treated with Calcitriol] results in decreased expression of HAUS5 mRNA (PMID 21592394)
- [the compound co-treated with Calcitriol] results in decreased expression of HAUS6 mRNA (PMID 21592394)
- [the compound co-treated with Calcitriol] results in decreased expression of HAUS7 mRNA (PMID 21592394)
- [the compound co-treated with Calcitriol] results in decreased expression of HAUS8 mRNA (PMID 21592394)
- [the compound co-treated with Calcitriol] results in increased expression of HBEGF mRNA (PMID 21592394)
- [the compound co-treated with Calcitriol] results in increased expression of HBP1 mRNA (PMID 21592394)
- [the compound co-treated with Calcitriol] results in increased expression of HDAC11 mRNA (PMID 21592394)
- [the compound co-treated with Calcitriol] results in increased expression of HDDC2 mRNA (PMID 21592394)
- [the compound co-treated with Calcitriol] results in increased expression of HECW2 mRNA (PMID 21592394)
- [the compound co-treated with Calcitriol] results in decreased expression of HELLS mRNA (PMID 21592394)
- [the compound co-treated with Calcitriol] results in decreased expression of HEPACAM mRNA (PMID 21592394)
- [the compound co-treated with Calcitriol] results in decreased expression of HEPN1 mRNA (PMID 21592394)
- [the compound co-treated with Calcitriol] results in increased expression of HES1 mRNA (PMID 21592394)
- [the compound co-treated with Calcitriol] results in increased expression of HES2 mRNA (PMID 21592394)
- [the compound co-treated with Calcitriol] results in increased expression of HHIPL2 mRNA (PMID 21592394)
- [the compound co-treated with Calcitriol] results in increased expression of HIBCH mRNA (PMID 21592394)
- [the compound co-treated with Calcitriol] results in increased expression of HIPK2 mRNA (PMID 21592394)
- [the compound co-treated with Calcitriol] results in decreased expression of HIRIP3 mRNA (PMID 21592394)
- [the compound co-treated with Calcitriol] results in decreased expression of HJURP mRNA (PMID 21592394)
- [the compound co-treated with Calcitriol] results in increased expression of HLA-E mRNA (PMID 21592394)
- [the compound co-treated with Calcitriol] results in decreased expression of HLF mRNA (PMID 21592394)
- [the compound co-treated with Calcitriol] results in decreased expression of HMGB1 mRNA (PMID 21592394)
- [the compound co-treated with Calcitriol] results in decreased expression of HMGB2 mRNA (PMID 21592394)
- [the compound co-treated with Calcitriol] results in increased expression of HMGCS1 mRNA (PMID 21592394)
- [the compound co-treated with Calcitriol] results in decreased expression of HMMR mRNA (PMID 21592394)
- [the compound co-treated with Calcitriol] results in increased expression of HMOX1 mRNA (PMID 21592394)
- [the compound co-treated with Calcitriol] results in decreased expression of HNRNPA1 mRNA (PMID 21592394)
- [the compound co-treated with Calcitriol] results in decreased expression of HOXA5 mRNA (PMID 21592394)
- [the compound co-treated with Calcitriol] results in increased expression of HPGD mRNA (PMID 21592394)
- [the compound co-treated with Calcitriol] results in decreased expression of HPRT1 mRNA (PMID 21592394)
- [the compound co-treated with Calcitriol] results in increased expression of HRCT1 mRNA (PMID 21592394)
- [the compound co-treated with Calcitriol] results in decreased expression of HROB mRNA (PMID 21592394)
- [the compound co-treated with NAD] binds to HSD11B1 protein (PMID 25526675)
- the compound inhibits the reaction [HSD11B1 protein results in increased reduction of 4-(N-methyl-N-nitrosamino)-1-(3-pyridyl)-1-butanone] (PMID 28257955)
- [the compound co-treated with Calcitriol] results in increased expression of HSD11B2 mRNA (PMID 21592394)
- the compound inhibits the reaction [HSD11B2 protein results in decreased activity of Glucocorticoids] (PMID 22273746)
- [the compound co-treated with Calcitriol] results in increased expression of HSD17B11 mRNA (PMID 21592394)
- HSD17B2 protein affects the metabolism of the compound (PMID 16054388)
- [the compound co-treated with Calcitriol] results in increased expression of HSD17B2 mRNA (PMID 21592394)
- HSD17B3 protein results in increased chemical synthesis of the compound (PMID 17071532)
- HSD3B1 protein results in increased chemical synthesis of the compound (PMID 16054388)
- [the compound co-treated with Calcitriol] results in increased expression of HSD3B1 mRNA (PMID 21592394)
- [the compound co-treated with Calcitriol] results in increased expression of HSH2D mRNA (PMID 21592394)
- [the compound co-treated with Calcitriol] results in increased expression of HSPB8 mRNA (PMID 21592394)
- [the compound co-treated with Calcitriol] results in increased expression of HTR2C mRNA (PMID 21592394)
- [the compound co-treated with Calcitriol] results in decreased expression of HTRA2 mRNA (PMID 21592394)
- [the compound co-treated with Calcitriol] results in increased expression of IFI35 mRNA (PMID 21592394)
- [the compound co-treated with Calcitriol] results in increased expression of IGF1R mRNA (PMID 21592394)
- [the compound co-treated with Calcitriol] results in increased expression of IGFBP1 mRNA (PMID 21592394)
- [the compound co-treated with Calcitriol] results in decreased expression of IGSF9 mRNA (PMID 21592394)
- [the compound co-treated with Calcitriol] results in increased expression of IKBKE mRNA (PMID 21592394)
- [the compound co-treated with Calcitriol] results in increased expression of IL17R mRNA (PMID 21592394)
- [the compound co-treated with Calcitriol] results in decreased expression of IL17RB mRNA (PMID 21592394)
- [IL6 protein co-treated with IL1B protein co-treated with TNF protein] affects the susceptibility to [the compound co-treated with Estradiol co-treated with Progesterone] (PMID 20621171)
- [[IL6 protein co-treated with IL1B protein co-treated with TNF protein] affects the susceptibility to [the compound co-treated with Estradiol co-treated with Progesterone]] which affects the abundance of Lipids (PMID 20621171)
- [[IL6 protein co-treated with IL1B protein co-treated with TNF protein] affects the susceptibility to [the compound co-treated with Estradiol co-treated with Progesterone]] which affects the abundance of Reactive Oxygen Species (PMID 20621171)
- [the compound co-treated with Estradiol co-treated with Progesterone] affects the susceptibility to [IL6 protein co-treated with IL1B protein co-treated with TNF protein] (PMID 20621171)
- [[the compound co-treated with Estradiol co-treated with Progesterone] affects the susceptibility to [IL6 protein co-treated with IL1B protein co-treated with TNF protein]] which affects the abundance of Lipids (PMID 20621171)
- [[the compound co-treated with Estradiol co-treated with Progesterone] affects the susceptibility to [IL6 protein co-treated with IL1B protein co-treated with TNF protein]] which affects the abundance of Reactive Oxygen Species (PMID 20621171)
- [the compound co-treated with Calcitriol] results in increased expression of IL2RG mRNA (PMID 21592394)
- [the compound co-treated with Calcitriol] results in increased expression of IL32 mRNA (PMID 21592394)
- [the compound co-treated with Calcitriol] results in increased expression of IL4R mRNA (PMID 21592394)
- diphlorethohydroxycarmalol inhibits the reaction [the compound results in increased secretion of IL6 protein] (PMID 39922549)
- Finasteride inhibits the reaction [the compound results in increased secretion of IL6 protein] (PMID 39922549)
- [the compound co-treated with Calcitriol] results in increased expression of IL6ST mRNA (PMID 21592394)
- [the compound co-treated with Calcitriol] results in decreased expression of INCENP mRNA (PMID 21592394)
- the compound promotes the reaction [INS protein results in decreased oxidation of Palmitates] (PMID 21632903)
- the compound promotes the reaction [INS protein results in increased chemical synthesis of Glycogen] (PMID 21632903)
- [the compound co-treated with Calcitriol] results in increased expression of INSIG1 mRNA (PMID 21592394)
- [the compound co-treated with Calcitriol] results in increased expression of INSIG2 mRNA (PMID 21592394)
- the compound inhibits the reaction [Estradiol results in decreased expression of INSL3 mRNA] (PMID 19428929)
- [the compound co-treated with Calcitriol] results in decreased expression of IQGAP3 mRNA (PMID 21592394)
- [the compound co-treated with Calcitriol] results in increased expression of IRF7 mRNA (PMID 21592394)
- Metformin affects the reaction [the compound results in decreased expression of IRS1] (PMID 19328476)
- [the compound co-treated with Calcitriol] results in increased expression of ISG20 mRNA (PMID 21592394)
- [the compound co-treated with Calcitriol] results in increased expression of ISX mRNA (PMID 21592394)
- [the compound co-treated with Calcitriol] results in increased expression of ITGA2 mRNA (PMID 21592394)
- [the compound co-treated with Calcitriol] results in increased expression of ITGA3 mRNA (PMID 21592394)
- [the compound co-treated with Calcitriol] results in increased expression of ITGB6 mRNA (PMID 21592394)
- [the compound co-treated with Calcitriol] results in increased expression of ITPKC mRNA (PMID 21592394)
- [the compound co-treated with Calcitriol] results in increased expression of ITPR1 mRNA (PMID 21592394)
- the compound promotes the reaction [Calcitriol results in increased expression of ITPR1 mRNA] (PMID 21592394)
- [the compound co-treated with Calcitriol] results in increased expression of IYD mRNA (PMID 21592394)
- [the compound co-treated with Calcitriol] results in increased expression of JMY mRNA (PMID 21592394)
- [the compound co-treated with Calcitriol] results in increased expression of KCND2 mRNA (PMID 21592394)
- [the compound co-treated with Calcitriol] results in increased expression of KCND3 mRNA (PMID 21592394)
- [the compound co-treated with Calcitriol] results in increased expression of KCNH2 mRNA (PMID 21592394)
- [the compound co-treated with Calcitriol] results in increased expression of KCNH6 mRNA (PMID 21592394)
- [the compound co-treated with Calcitriol] results in increased expression of KCNJ1 mRNA (PMID 21592394)
- [the compound co-treated with Calcitriol] results in decreased expression of KCNK5 mRNA (PMID 21592394)
- [the compound co-treated with Calcitriol] results in increased expression of KCNMB4 mRNA (PMID 21592394)
- [the compound co-treated with Calcitriol] results in increased expression of KCNN2 mRNA (PMID 21592394)
- [the compound co-treated with Calcitriol] results in increased expression of KDELR3 mRNA (PMID 21592394)
- [the compound co-treated with Calcitriol] results in decreased expression of KDM2B mRNA (PMID 21592394)
- [the compound co-treated with Calcitriol] results in increased expression of KIAA0513 mRNA (PMID 21592394)
- [the compound co-treated with Calcitriol] results in decreased expression of KIF11 mRNA (PMID 21592394)
- [the compound co-treated with Calcitriol] results in decreased expression of KIF14 mRNA (PMID 21592394)
- [the compound co-treated with Calcitriol] results in decreased expression of KIF15 mRNA (PMID 21592394)
- [the compound co-treated with Calcitriol] results in decreased expression of KIF18A mRNA (PMID 21592394)
- [the compound co-treated with Calcitriol] results in decreased expression of KIF18B mRNA (PMID 21592394)
- [the compound co-treated with Calcitriol] results in decreased expression of KIF1B mRNA (PMID 21592394)
- [the compound co-treated with Calcitriol] results in decreased expression of KIF20A mRNA (PMID 21592394)
- [the compound co-treated with Calcitriol] results in decreased expression of KIF20B mRNA (PMID 21592394)
- [the compound co-treated with Calcitriol] results in decreased expression of KIF23 mRNA (PMID 21592394)
- [the compound co-treated with Calcitriol] results in decreased expression of KIF24 mRNA (PMID 21592394)
- [the compound co-treated with Calcitriol] results in decreased expression of KIF2C mRNA (PMID 21592394)
- [the compound co-treated with Calcitriol] results in decreased expression of KIF4A mRNA (PMID 21592394)
- [the compound co-treated with Calcitriol] results in decreased expression of KIF7 mRNA (PMID 21592394)
- [the compound co-treated with Calcitriol] results in decreased expression of KIFC1 mRNA (PMID 21592394)
- [the compound co-treated with Calcitriol] results in increased expression of KLF5 mRNA (PMID 21592394)
- 6-formylindolo(3,2-b)carbazole inhibits the reaction [the compound results in increased expression of KLK2 mRNA] (PMID 31586605)
- benzyloxycarbonylleucyl-leucyl-leucine aldehyde inhibits the reaction [the compound results in increased expression of KLK2 mRNA] (PMID 12376534)
- Flutamide inhibits the reaction [the compound results in increased expression of KLK2 mRNA] (PMID 31586605)
- Sirolimus promotes the reaction [the compound results in increased expression of KLK2 protein] (PMID 21036700)
- [the compound co-treated with Calcitriol] results in increased expression of KLK2 mRNA (PMID 21592394)
- 6-formylindolo(3,2-b)carbazole inhibits the reaction [the compound results in increased expression of KLK3 mRNA] (PMID 31586605)
- 6-formylindolo(3,2-b)carbazole inhibits the reaction [the compound results in increased expression of KLK3 protein] (PMID 31586605)
- bicalutamide inhibits the reaction [the compound results in increased expression of KLK3 mRNA] (PMID 22101440, 33207735)
- bicalutamide inhibits the reaction [the compound results in increased expression of KLK3 protein] (PMID 22101440)
- [Calcitriol co-treated with the compound] results in increased expression of KLK3 mRNA (PMID 21592394)

Compound: Testosterone (MeSH D013739)
